#; yhbIJ-yhcABCDEFGHI

Organism: Bacillus subtilis 168
Source: DBTBS 4.1

Genes; Synonyms; Direction; Genome position; function, COG ID and conserved groups, where given
yhbI; +; 976569..977033; COG1846K
yhbJ; +; 977069..977734; COG1566V
yhcA; +; 977775..979373; COG2814G
yhcB; +; 979396..979926; COG0655R
yhcC; +; 979939..980313
yhcD; +; 980313..980468
yhcE; +; 980473..981234
yhcF; +; 981237..981602; COG1725K
yhcG; +; 981604..982302; COG1131V
yhcH; +; 982319..983236; COG1131V
yhcI; +; 983229..984170
Operon evidence: Genome analysis
Reference:
Comments:
Binding factor
Regulation; Location; Absolute position; Binding seq.(cis-element); Experimental evidence
ComK; Positive; ND; ND; ND
Ogura M, et al. (2002): AR RG DB
ComK; Positive; ND; ND; ND
Ogura M, et al. (2002): AR RG DB
ComK; Positive; ND; ND; ND
Ogura M, et al. (2002): AR RG DB
Terminator sequence; Absolute position; Position from stop codon; Free energy [kcal/mol]
Downstream of
TTGCAAACTAATAAAAAAAGCTGTTTTGCTTATGCAAAACAGCTTTTTTGTCAAAATA >>>>>>>>>> <<<<<<<<<<
yhcI
